probable two-component sensor (PA2571)

Organism: Pseudomonas aeruginosa PAO1
Location: Cytoplasmic Membrane
General function: phosphorylation, signal transduction
Specific function: phosphorelay sensor kinase activity, transferase activity, transferring phosphorus-containing groups, signal transducer activity